Relations of Homo sapiens ECI2 in HumanCyc, through Pathway Commons
The pairs below are inferred automatically from reactions and complexes. Any citations are for those, not for the pair itself.

ECI2 catalyses a step that precedes the step catalysed by ECH1 [PMID 7775433, 10407780]; HSD17B4 [PMID 2303409, 7775433, 7876265, 8902629, 9089413, 10419495 and 7 more].
ECI2 controls consumption of trans-3-enoyl-CoA.
ECI2 controls production of (3E,5Z)-dienoyl-CoA(4-).